# tagaturonate epimerase
EC 5.1.2.7
Class: Isomerases > Racemases and epimerases > Acting on hydroxy acids and derivatives
Systematic name: D-tagaturonate 3-epimerase
Also called: fructuronate epimerase; tagaturonate/fructuronate epimerase; UxaE

## Reaction
* D-tagaturonate = D-fructuronate

## Reactions in KEGG
* D-Tagaturonate <=> D-Fructuronate (R11624)

## Substrates
* D-tagaturonate

## Products
* D-fructuronate

## Pathways
* Pentose and glucuronate interconversions (map00040)
* Metabolic pathways (map01100)

## Comment
* The enzyme, present in bacteria, is involved in a degradation pathway of D-galacturonate.

## Orthologs
* tagaturonate epimerase (uxaE, K21619)

## History
* EC 5.1.2.7 created 2017

## References
* Rodionova IA et al. Tagaturonate-fructuronate epimerase UxaE, a novel enzyme in the hexuronate catabolic network in Thermotoga maritima. Environ Microbiol 14:2920-34 (2012) PMID:22925190
